CellML model, repository biosimulations/biosimulations-physiome: Guyton Model: pulmonary_fluid_dynamics

Publication: PMID 4334846

This is a CellML 1.1 version of the Pulmonary Fluid Dynamics Module of the Guyton Circulation model. To run, click on "Solve using OpenCell" and all dependent files and components will be imported. To run offline, please download all files from the workspace into the same directory and open "pulmonary_fluid_parent.cellml" in OpenCell.
This CellML model has been validated. Due to the differences between procedural code (in this case C-code) and declarative languages (CellML), some aspects of the original model were not able to be encapsulated by the CellML model (such as the damping of variables). This may effect the transient behaviour of the model, however the steady-state behaviour would remain the same. The equations in this file and the steady-state output from the model conform to the results from the MODSIM program.
Arthur Guyton (1919-2003) was an American physiologist who became famous for his 1950s experiments in which he studied the physiology of cardiac output and its relationship with the peripheral circulation. The results of these experiments challenged the conventional wisdom that it was the heart itself that controlled cardiac output. Instead Guyton demonstrated that it was the need of the body tissues for oxygen which was the real regulator of cardiac output. The "Guyton Curves" describe the relationship between right atrial pressures and cardiac output, and they form a foundation for understanding the physiology of circulation.
The Guyton model of fluid, electrolyte, and circulatory regulation is an extensive mathematical model of human circulatory physiology, capable of simulating a variety of experimental conditions, and contains a number of linked subsystems relating to circulation and its neuroendocrine control.
This is a CellML translation of the Guyton model of the regulation of the circulatory system. The complete model consists of separate modules each of which characterise a separate physiological subsystems. The Circulation Dynamics is the primary system, to which other modules/blocks are connected. The other modules characterise the dynamics of the kidney, electrolytes and cell water, thirst and drinking, hormone regulation, autonomic regulation, cardiovascular system etc, and these feedback on the central circulation model. The CellML code in these modules is based on the C code from the programme C-MODSIM created by Dr Jean-Pierre Montani.
This particular CellML model describes a highly simplified analysis of pulmonary fluid dynamics. In general, the gel portion of the pulmonary fluid is ignored, so that the pulmonary fluid volume (VPF) is in reality an approximation of the amount of fluid that is relatively freely mobile. Though this fluid is called "interstitial fluid," it includes fluid in the respiratory passages. Likewise, the pressure-volume curve of the pulmonary interstitium is highly simplified, as well as the control of lymph flow. Nevertheless, for many purposes, this simplified analysis serves quite well.
There are several publications referring to the Guyton model. One of these papers is cited below:
Circulation: Overall Regulation, A.C. Guyton, T.G. Coleman, and H.J. Granger, 1972, Annual Review of Physiology , 34, 13-44. (A PDF version of the article are available to journal subscribers on the Annual Review of Physiology website.) PubMed ID: 4334846

Component input_values
  values: PPC = 29.9941 mmHg, PPA = 15.6376 mmHg, PLA = 2 mmHg, CPP = 71.9719 gram per L, RPV = 1.55719 mmHg minute per L, RPA = 1.5683 mmHg minute per L